monomethylarsino-diglutathione (cpd46547) in ModelSEED biochemistry

formula C21H33AsN6O12S2, charge -2, mass 700.566; SMILES C[As](SC[C@H](NC(=O)CC[C@H]([NH3+])C(=O)[O-])C(=O)NCC(=O)[O-])SC[C@H](NC(=O)CC[C@H]([NH3+])C(=O)[O-])C(=O)NCC(=O)[O-]; InChIKey PFYKVCFNANBHRF-CYDGBPFRSA-L

Synonyms: MADGIII

MetaCyc CPD-24323

Formed in:
- 2 GSH + Methylarsonite => 2 H2O + monomethylarsino-diglutathione (rxn60091)
Consumed in:
- monomethylarsino-diglutathione + an [arsenite methyltransferase] <=> 2 GSH + 2 H+ + a methylarsenite-[arsenite methyltransferase] (rxn57385)
- H2O + S-Adenosyl-L-methionine + Red-Thioredoxin + monomethylarsino-diglutathione <=> S-Adenosyl-homocysteine + 2 GSH + H+ + DMAIII + Ox-Thioredoxin (rxn58431)